# Astrocytoma
Organism: Homo sapiens
Source: UniProt tissue, tissue

Members (4):
- CD207, FGFR1, GLS, MMP25